Automatic matches of the figure's words to Homo sapiens gene names (unchecked): SMAD2, SMAD3, SMAD4, SMAD1, SMAD5

Caption: Activin and BMP signaling pathway. Schematic overview of the canonical BMP and TGF-β signalling pathway, which relies on SMAD proteins. The pathway begins with the binding of BMPR1α, TGF-βR1, ACVRL1, or ACVR1 to a heteromeric complex of type I receptors. These type I receptors are linked with type II receptors such as BMPR2, TGF-βR2, ACTR2A/2B. Inside the cell, the transcription factors SMADs, which respond to BMP or TGF-β, undergo phosphorylation. They then combine with co-SMAD4 and move into the nucleus. The inhibitory SMAD6 regulates this signalling pathway
Paper: Exosomes derived stem cells as a modern therapeutic approach for skin rejuvenation and hair regrowth. Fatemeh Norouzi, et al. Regen Ther. 2024 Jun;26(NA). PMC11617408, F6
Pathway figure: Activin and BMP signaling pathway
